# Epinastine H1-Antihistamine Blood Vessel Constriction Action Pathway (SMP0175039)

Organism: Homo sapiens
Category: Metabolite Pathway / Drug Action

## Summary
Epinastine is an H1 receptor antagonist used to prevent itching in allergic conjunctivitis. H1-antihistamines interfere with the agonist action of histamine at the H1 receptor and are administered to attenuate inflammatory process in order to treat conditions such as allergic rhinitis, allergic conjunctivitis, and urticaria. H1-antihistamines act on H1 receptors in T-cells to inhibit the immune response, in blood vessels to constrict dilated blood vessels, and in smooth muscles of lungs and intestines to relax those muscles. Allergies causes blood vessel dilation which causes swelling (edema) and fluid leakage. Epinastine inhibits the H1 histamine receptor on blood vessel endothelial cells. This normally activates the Gq signalling cascade which activates phospholipase C which catalyzes the production of Inositol 1,4,5-trisphosphate (IP3) and Diacylglycerol (DAG). Because of the inhibition, IP3 doesn't activate the release of calcium from the sarcoplasmic reticulum, and DAG doesn't activate the release of calcium into the cytosol of the endothelial cell. This causes a low concentration of calcium in the cytosol, and it, therefore, cannot bind to calmodulin. Calcium bound calmodulin is required for the activation of the calmodulin-binding domain of nitric oxide synthase. The inhibition of nitric oxide synthesis prevents the activation of myosin light chain phosphatase. This causes an accumulation of myosin light chain-phosphate which causes the muscle to contract and the blood vessel to constrict, decreasing the swelling and fluid leakage from the blood vessels caused by allergens.

## Proteins
Protein kinase C alpha type (PRKCA, P17252); Histamine H1 receptor (HRH1, P35367); Nitric oxide synthase, endothelial (NOS3, P29474); Voltage-dependent P/Q-type calcium channel subunit alpha-1A (CACNA1A, O00555); Voltage-dependent L-type calcium channel subunit beta-1 (CACNB1, Q02641); Voltage-dependent calcium channel subunit alpha-2/delta-2 (CACNA2D2, Q9NY47); Inositol 1,4,5-trisphosphate receptor type 1 (ITPR1, Q14643); Myosin light chain 3 (MYL3, P08590); Calmodulin-1 (CALM1, P0DP23); Myosin light chain kinase, smooth muscle (MYLK, Q15746); Phospholipase; Calmodulin

## Genes in the diagram
GNAQ, PLCB1, PPP1CB

## Compounds and other labels in the diagram
Activation; Calcium; Citrulline; diacylglycerol; Epinastine; FAD; Flavin Mononucleotide; Histamine; Hydrogen Ion; Inhibition; Inositol 1,4,5-trisphosphate; L-Arginine; Magnesium; Manganese; NADP; NADPH; Nitric oxide; Oxygen; Phosphatidylinositol 4,5-bisphosphate; Protein; Tetrahydrobiopterin; Water

## References
PMID 22035879, PMID 7913608, PMID 2174351, PMID 26499181, PMID 11752352, PMID 2890562, PMID 6387510, PMID 1678430, PMID 4074605, PMID 29126136, PMID 6385987, PMID 7925473, PMID 12508121, PMID 3417683, PMID 3357795, PMID 2789520, PMID 11118617